Candidate Homo sapiens genes, from OCR of the figure and alias matching: BCL2, BAX, OLR1, TNF, IL6, IL13, MAPK1, MAPK3, MAPK11, MAPK12, MAPK13, MAPK14, MAPK8, MAPK9, MAPK10, CRK, AIMP2, GRAP2, AHSA1, POLDIP2, VCAM1, APEX1, TEAD1, TFPI2, NFKB1, CCL2

Caption: The mechanism of APE1/Ref-1 in atherosclerosis. APE1/Ref-1 has both proatherogenic and antiatherogenic effects. APE1/Ref-1 suppresses atherosclerosis via multiple mechanisms. APE1/Ref-1 reduces the proinflammatory response by increasing thiol–disulfide exchanges and suppressing the expression of IL-6, TNF-α, and IL-1β. APE1/Ref-1 reduces oxidant activity by suppressing ROS levels and decreases vascular calcification and apoptosis by suppressing the Bax/Bcl-2 ratio. APE1/Ref-1 reduces cholesterol uptake by binding OCT1 to inhibit activation of the LOX-1 promoter. APE1/Ref-1 decreases monocyte adhesion by suppressing superoxide production and p38 MAPK expression to restrain VCAM-1. APE1/Ref-1 reduces DNA damage and oxidative tissue injury. APE1/Ref-1 promotes atherosclerosis via multiple mechanisms. APE1/Ref-1 increases the proinflammatory response by increasing NK-κB pathway signaling and TNF-α and MCP-1 expression. APE1/Ref-1 promotes VSMC migration, apoptosis, and proliferation by binding the S1PR1 promoter.
Paper: New Horizons for the Roles and Association of APE1/Ref-1 and ABCA1 in Atherosclerosis. Wujun Chen, et al. J Inflamm Res. 2021;14:5251-5271. PMC8526300, F1
Pathway figure: New Horizons for the Roles and Association of APE1/Ref-1 and ABCA1 in Atherosclerosis
